# Fernene
KEGG compound C08625

Properties
  Formula: C30H50
  Exact mass: 410.3913
  Mol weight: 410.72

Classification
  Lipids > PR  Prenol lipids > PR01 Isoprenoids > PR0106 C30 isoprenoids (triterpenes) > PR010620 Neohopane, fernane, adianane and filicane triterpenoids
  Phytochemical compounds > Terpenoids > Triterpenoids (C30) > Hopanes

Cross-references
  CAS: 1615-99-2
  PubChem: 10818
  ChEBI: 5016
  KNApSAcK: C00003746
  J-GLOBAL: J17.075E
